Fatty acid biosynthesis in Pyricularia oryzae (strain 70-15 / ATCC MYA-4617 / FGSC 8958) (Rice blast fungus) (Magnaporthe oryzae)

Class: Lipid metabolism

Member: Very-long-chain 3-oxoacyl-CoA reductase, gene MGG_05096, UniProt A4QTE3, EC 1.1.1.330
  a very-long-chain (3R)-3-hydroxyacyl-CoA + NADP(+) = a very-long-chain 3-oxoacyl-CoA + NADPH + H(+) [RHEA:48680]
  Location: Endoplasmic reticulum membrane; Single-pass membrane protein
  Function: Component of the microsomal membrane bound fatty acid elongation system, which produces the 26-carbon very long-chain fatty acids (VLCFA) from palmitate. Catalyzes the reduction of the 3-ketoacyl-CoA intermediate that is formed in each cycle of fatty acid elongation. VLCFAs serve as precursors for ceramide and sphingolipids.
  Evidence for the pathway: by similarity
